Water
Mus musculus, Comparative Toxicogenomics Database, MeSH D014867

Water deficiency results in increased expression of mRNA:
- Slc5a3 (PMID 21219332)

Water deficiency results in increased expression of protein:
- Sod2 (PMID 22718889)

Interactions in context:
- [[Particulate Matter co-treated with Water] results in increased abundance of Metals] which results in increased expression of AKT1 mRNA (PMID 29335169)
- AQP1 protein results in increased transport of Water (PMID 11035042, 11078688)
- AQP11 protein results in increased transport of Water (PMID 21251984)
- Mercaptoethanol inhibits the reaction [Mercuric Chloride inhibits the reaction [AQP11 protein results in increased transport of Water]] (PMID 21251984)
- Mercuric Chloride inhibits the reaction [AQP11 protein results in increased transport of Water] (PMID 21251984)
- AQP4 protein results in increased susceptibility to Water (PMID 20815926)
- [[Particulate Matter co-treated with Water] results in increased abundance of Metals] which results in increased expression of BCL2 mRNA (PMID 29335169)
- Berberine promotes the reaction [[Water deficiency co-treated with NG-Nitroarginine Methyl Ester co-treated with Indomethacin co-treated with Iohexol] results in increased expression of BECN1 protein] (PMID 38705399)
- [Water deficiency co-treated with NG-Nitroarginine Methyl Ester co-treated with Indomethacin co-treated with Iohexol] results in increased expression of BECN1 protein (PMID 38705399)
- Berberine promotes the reaction [[Water deficiency co-treated with NG-Nitroarginine Methyl Ester co-treated with Indomethacin co-treated with Iohexol] results in increased expression of BNIP3 protein] (PMID 38705399)
- [Water deficiency co-treated with NG-Nitroarginine Methyl Ester co-treated with Indomethacin co-treated with Iohexol] results in increased expression of BNIP3 protein (PMID 38705399)
- Berberine inhibits the reaction [[Water deficiency co-treated with NG-Nitroarginine Methyl Ester co-treated with Indomethacin co-treated with Iohexol] results in increased expression of and results in increased cleavage of CASP1 protein] (PMID 38705399)
- Berberine inhibits the reaction [[Water deficiency co-treated with NG-Nitroarginine Methyl Ester co-treated with Indomethacin co-treated with Iohexol] results in increased expression of CASP1 mRNA] (PMID 38705399)
- [[Particulate Matter co-treated with Water] results in increased abundance of Metals] which affects the expression of CASP1 mRNA (PMID 29335169)
- [Water deficiency co-treated with NG-Nitroarginine Methyl Ester co-treated with Indomethacin co-treated with Iohexol] results in increased expression of and results in increased cleavage of CASP1 protein (PMID 38705399)
- [Water deficiency co-treated with NG-Nitroarginine Methyl Ester co-treated with Indomethacin co-treated with Iohexol] results in increased expression of CASP1 mRNA (PMID 38705399)
- [[Particulate Matter co-treated with Water] results in increased abundance of Metals] which results in increased expression of CAT mRNA (PMID 29335169)
- Berberine inhibits the reaction [[Water deficiency co-treated with NG-Nitroarginine Methyl Ester co-treated with Indomethacin co-treated with Iohexol] results in increased expression of CCL2 mRNA] (PMID 38705399)
- [Water deficiency co-treated with NG-Nitroarginine Methyl Ester co-treated with Indomethacin co-treated with Iohexol] results in increased expression of CCL2 mRNA (PMID 38705399)
- Berberine inhibits the reaction [[Water deficiency co-treated with NG-Nitroarginine Methyl Ester co-treated with Indomethacin co-treated with Iohexol] results in increased expression of CST3 protein] (PMID 38705399)
- [Water deficiency co-treated with NG-Nitroarginine Methyl Ester co-treated with Indomethacin co-treated with Iohexol] results in increased expression of CST3 protein (PMID 38705399)
- [[Particulate Matter co-treated with Water] results in increased abundance of Metals] which results in decreased expression of CYP1A1 mRNA (PMID 29335169)
- [[Particulate Matter co-treated with Water] results in increased abundance of Metals] which results in decreased expression of CYP2E1 mRNA (PMID 29335169)
- EDN1 protein affects the export of Water (PMID 16340664)
- [[Particulate Matter co-treated with Water] results in increased abundance of Metals] which results in increased expression of GCLC mRNA (PMID 29335169)
- [[Particulate Matter co-treated with Water] results in increased abundance of Metals] which results in increased expression of GPX1 mRNA (PMID 29335169)
- [[Particulate Matter co-treated with Water] results in increased abundance of Metals] which results in increased expression of GSR mRNA (PMID 29335169)
- Berberine inhibits the reaction [[Water deficiency co-treated with NG-Nitroarginine Methyl Ester co-treated with Indomethacin co-treated with Iohexol] results in increased expression of HMGB1 protein] (PMID 38705399)
- [Water deficiency co-treated with NG-Nitroarginine Methyl Ester co-treated with Indomethacin co-treated with Iohexol] results in increased expression of HMGB1 protein (PMID 38705399)
- [[Particulate Matter co-treated with Water] results in increased abundance of Metals] which results in increased expression of HMOX1 mRNA (PMID 29335169)
- Berberine inhibits the reaction [[Water deficiency co-treated with NG-Nitroarginine Methyl Ester co-treated with Indomethacin co-treated with Iohexol] results in increased expression of IL1B mRNA] (PMID 38705399)
- Berberine inhibits the reaction [[Water deficiency co-treated with NG-Nitroarginine Methyl Ester co-treated with Indomethacin co-treated with Iohexol] results in increased expression of IL1B protein] (PMID 38705399)
- [[Particulate Matter co-treated with Water] results in increased abundance of Metals] which results in increased expression of IL1B mRNA (PMID 29335169)
- [Water deficiency co-treated with NG-Nitroarginine Methyl Ester co-treated with Indomethacin co-treated with Iohexol] results in increased expression of IL1B mRNA (PMID 38705399)
- [Water deficiency co-treated with NG-Nitroarginine Methyl Ester co-treated with Indomethacin co-treated with Iohexol] results in increased expression of IL1B protein (PMID 38705399)
- Berberine inhibits the reaction [[Water deficiency co-treated with NG-Nitroarginine Methyl Ester co-treated with Indomethacin co-treated with Iohexol] results in increased expression of IL6 mRNA] (PMID 38705399)
- [Water deficiency co-treated with NG-Nitroarginine Methyl Ester co-treated with Indomethacin co-treated with Iohexol] results in increased expression of IL6 mRNA (PMID 38705399)
- [[Particulate Matter co-treated with Water] results in increased abundance of Metals] which affects the expression of MT2 mRNA (PMID 29335169)
- [[Particulate Matter co-treated with Water] results in increased abundance of Metals] which results in increased expression of NFE2L2 mRNA (PMID 29335169)
- Berberine inhibits the reaction [[Water deficiency co-treated with NG-Nitroarginine Methyl Ester co-treated with Indomethacin co-treated with Iohexol] results in increased expression of NLRP3 mRNA] (PMID 38705399)
- Berberine inhibits the reaction [[Water deficiency co-treated with NG-Nitroarginine Methyl Ester co-treated with Indomethacin co-treated with Iohexol] results in increased expression of NLRP3 protein] (PMID 38705399)
- [Water deficiency co-treated with NG-Nitroarginine Methyl Ester co-treated with Indomethacin co-treated with Iohexol] results in increased expression of NLRP3 mRNA (PMID 38705399)
- [Water deficiency co-treated with NG-Nitroarginine Methyl Ester co-treated with Indomethacin co-treated with Iohexol] results in increased expression of NLRP3 protein (PMID 38705399)
- [[Particulate Matter co-treated with Water] results in increased abundance of Metals] which results in increased expression of NOS2 mRNA (PMID 29335169)
- [[Particulate Matter co-treated with Water] results in increased abundance of Metals] which results in increased expression of NQO1 mRNA (PMID 29335169)
- Berberine inhibits the reaction [[Water deficiency co-treated with NG-Nitroarginine Methyl Ester co-treated with Indomethacin co-treated with Iohexol] results in increased expression of PYCARD mRNA] (PMID 38705399)
- [Water deficiency co-treated with NG-Nitroarginine Methyl Ester co-treated with Indomethacin co-treated with Iohexol] results in increased expression of PYCARD mRNA (PMID 38705399)
- [[Particulate Matter co-treated with Water] results in increased abundance of Metals] which results in increased expression of SOD1 mRNA (PMID 29335169)
- [[Particulate Matter co-treated with Water] results in increased abundance of Metals] which results in increased expression of SOD2 mRNA (PMID 29335169)
- [Berberine co-treated with Water deficiency co-treated with NG-Nitroarginine Methyl Ester co-treated with Indomethacin co-treated with Iohexol] results in increased expression of SQSTM1 protein (PMID 38705399)
- Berberine inhibits the reaction [[Water deficiency co-treated with NG-Nitroarginine Methyl Ester co-treated with Indomethacin co-treated with Iohexol] results in increased expression of TNF mRNA] (PMID 38705399)
- [Water deficiency co-treated with NG-Nitroarginine Methyl Ester co-treated with Indomethacin co-treated with Iohexol] results in increased expression of TNF mRNA (PMID 38705399)

Effects on cell and tissue processes:
- Berberine promotes the reaction [[Water deficiency co-treated with NG-Nitroarginine Methyl Ester co-treated with Indomethacin co-treated with Iohexol] results in increased autophagosome], in Kidney (PMID 38705399)
- [Water deficiency co-treated with NG-Nitroarginine Methyl Ester co-treated with Indomethacin co-treated with Iohexol] results in increased autophagosome, in Kidney (PMID 38705399)
- [[Water deficiency co-treated with NG-Nitroarginine Methyl Ester co-treated with Indomethacin co-treated with Iohexol] results in increased autophagy] which results in increased autophagosome, in Kidney (PMID 38705399)
- [Water deficiency co-treated with NG-Nitroarginine Methyl Ester co-treated with Indomethacin co-treated with Iohexol] results in increased autophagy, in Kidney (PMID 38705399)
- [Water co-treated with Salts co-treated with Glucose] results in increased cellular response to starvation, in Embryo, Mammalian, Fibroblasts (PMID 26483381)
- [[Water co-treated with Salts co-treated with Glucose] results in increased cellular response to starvation] which results in increased expression of and results in increased degradation of MAP1LC3B protein, in Embryo, Mammalian, Fibroblasts (PMID 26483381)
- [[Water co-treated with Salts co-treated with Glucose] results in increased cellular response to starvation] which results in increased expression of and results in increased degradation of SQSTM1 protein, in Embryo, Mammalian, Fibroblasts (PMID 26483381)
- [[Water co-treated with Salts co-treated with Glucose] results in increased cellular response to starvation] which results in increased positive regulation of autophagosome assembly, in Embryo, Mammalian, Fibroblasts, Autophagosomes (PMID 26483381)
- [[Water co-treated with Salts co-treated with Glucose] results in increased cellular response to starvation] which results in increased positive regulation of lysosomal protein catabolic process, in Embryo, Mammalian, Fibroblasts, Lysosomes (PMID 26483381)
- [[[Water co-treated with Salts co-treated with Glucose] results in increased cellular response to starvation] which results in increased positive regulation of lysosomal protein catabolic process] which results in increased degradation of MAP1LC3B protein, in Embryo, Mammalian, Fibroblasts, Lysosomes (PMID 26483381)
- [[[Water co-treated with Salts co-treated with Glucose] results in increased cellular response to starvation] which results in increased positive regulation of lysosomal protein catabolic process] which results in increased degradation of SQSTM1 protein, in Embryo, Mammalian, Fibroblasts, Lysosomes (PMID 26483381)
- [[Water co-treated with Salts co-treated with Glucose] results in increased cellular response to starvation] which results in increased positive regulation of protein polymerization, in Embryo, Mammalian, Fibroblasts, Inclusion Bodies (PMID 26483381)
- [[[Water co-treated with Salts co-treated with Glucose] results in increased cellular response to starvation] which results in increased positive regulation of protein polymerization] which affects the localization of SQSTM1 protein, in Embryo, Mammalian, Fibroblasts, Inclusion Bodies (PMID 26483381)
- [[Water co-treated with Salts co-treated with Glucose] results in increased cellular response to starvation] which results in increased positive regulation of protein targeting to vacuole involved in autophagy, in Embryo, Mammalian, Fibroblasts, Autophagosomes (PMID 26483381)
- [[[Water co-treated with Salts co-treated with Glucose] results in increased cellular response to starvation] which results in increased positive regulation of protein targeting to vacuole involved in autophagy] which affects the localization of MAP1LC3B protein, in Embryo, Mammalian, Fibroblasts, Autophagosomes (PMID 26483381)
- [[[Water co-treated with Salts co-treated with Glucose] results in increased cellular response to starvation] which results in increased positive regulation of protein targeting to vacuole involved in autophagy] which affects the localization of SQSTM1 protein, in Embryo, Mammalian, Fibroblasts, Autophagosomes (PMID 26483381)
- 3,4-Dichloro-N-methyl-N-(2-(1-pyrrolidinyl)-cyclohexyl)-benzeneacetamide, (trans)-Isomer inhibits the reaction [[Acetone co-treated with Ether co-treated with Water] results in increased chemosensory behavior], in Skin (PMID 29669290)
- [Acetone co-treated with Ether co-treated with Water] results in increased chemosensory behavior, in Skin (PMID 29669290)
- Tetradecanoylphorbol Acetate inhibits the reaction [[Acetone co-treated with Ether co-treated with Water] results in increased chemosensory behavior], in Skin (PMID 29669290)
- Berberine inhibits the reaction [[[Water deficiency co-treated with NG-Nitroarginine Methyl Ester co-treated with Indomethacin co-treated with Iohexol] affects creatinine metabolic process] which results in increased abundance of Creatine], in Urine (PMID 38705399)
- [Water deficiency co-treated with NG-Nitroarginine Methyl Ester co-treated with Indomethacin co-treated with Iohexol] affects creatinine metabolic process, in Serum (PMID 38705399)
- [Water deficiency co-treated with NG-Nitroarginine Methyl Ester co-treated with Indomethacin co-treated with Iohexol] affects creatinine metabolic process, in Urine (PMID 38705399)
- [[Water deficiency co-treated with NG-Nitroarginine Methyl Ester co-treated with Indomethacin co-treated with Iohexol] affects creatinine metabolic process] which results in increased abundance of Creatine, in Serum (PMID 38705399)
- [[Water deficiency co-treated with NG-Nitroarginine Methyl Ester co-treated with Indomethacin co-treated with Iohexol] affects creatinine metabolic process] which results in increased abundance of Creatine, in Urine (PMID 38705399)
- Berberine inhibits the reaction [[[Water deficiency co-treated with NG-Nitroarginine Methyl Ester co-treated with Indomethacin co-treated with Iohexol] affects glutathione metabolic process] which results in decreased abundance of Glutathione], in Kidney Cortex (PMID 38705399)
- [Water deficiency co-treated with NG-Nitroarginine Methyl Ester co-treated with Indomethacin co-treated with Iohexol] affects glutathione metabolic process, in Kidney Cortex (PMID 38705399)
- [[Water deficiency co-treated with NG-Nitroarginine Methyl Ester co-treated with Indomethacin co-treated with Iohexol] affects glutathione metabolic process] which results in decreased abundance of Glutathione, in Kidney Cortex (PMID 38705399)
- Berberine inhibits the reaction [[[Water deficiency co-treated with NG-Nitroarginine Methyl Ester co-treated with Indomethacin co-treated with Iohexol] results in increased lipid oxidation] which results in increased abundance of Malondialdehyde], in Kidney Cortex (PMID 38705399)
- [Water deficiency co-treated with NG-Nitroarginine Methyl Ester co-treated with Indomethacin co-treated with Iohexol] results in increased lipid oxidation, in Kidney Cortex (PMID 38705399)
- [[Water deficiency co-treated with NG-Nitroarginine Methyl Ester co-treated with Indomethacin co-treated with Iohexol] results in increased lipid oxidation] which results in increased abundance of Malondialdehyde, in Kidney Cortex (PMID 38705399)
- [Water deficiency co-treated with NG-Nitroarginine Methyl Ester co-treated with Indomethacin co-treated with Iohexol] results in increased mitophagy, in Kidney (PMID 38705399)
- [[Particulate Matter co-treated with Water] results in increased abundance of Metals] which results in increased positive regulation of cellular extravasation, in Lung, Leukocytes (PMID 29335169)
- [[Particulate Matter co-treated with Water] results in increased abundance of Metals] which results in increased positive regulation of neutrophil extravasation, in Lung, Neutrophils (PMID 29335169)
- Water deficiency results in increased positive regulation of reactive oxygen species biosynthetic process, in Kidney Medulla (PMID 22718889)
- [Berberine co-treated with Water deficiency co-treated with NG-Nitroarginine Methyl Ester co-treated with Indomethacin co-treated with Iohexol] results in increased superoxide dismutase activity, in Kidney Cortex (PMID 38705399)
